MNXR142756: DM dem2emgacpail prot cho

Reaction: Deacylated-(phosphoethanolaminyl-dimannosyl),(phosphoethanolaminyl)-mannosyl-glucosaminyl-acylphosphatidylinositol (MNXM164725) [side 1] = Deacylated-(phosphoethanolaminyl-dimannosyl),(phosphoethanolaminyl)-mannosyl-glucosaminyl-acylphosphatidylinositol (MNXM164725) [side 2]
Mass and charge balanced. Transport between compartments.

The same reaction in each source database:
- BiGG DM_dem2emgacpail_prot_cho_r (DM dem2emgacpail prot cho): Deacylated-(phosphoethanolaminyl-dimannosyl),(phosphoethanolaminyl)-mannosyl-glucosaminyl-acylphosphatidylinositol [model boundary] = Deacylated-(phosphoethanolaminyl-dimannosyl),(phosphoethanolaminyl)-mannosyl-glucosaminyl-acylphosphatidylinositol [endoplasmic reticulum]
